P2RY1
Type: protein
Organism: Homo sapiens
Identifier: P47900
Protein name: P2Y purinoceptor 1

Curated causal relations that act on it:
1. ADP (chemical) up-regulates the activity of P2RY1 by chemical activation.
  Evidence (PMID 31160049; Homo sapiens, HEK-293A cell; Ligand-GPCR dataset): Here we systematically quantified ligand-induced interactions between 148 GPCRs and all 11 unique G alpha subunit C-termini. For each receptor, we probed chimeric G alpha subunit activation via a transforming growth factor-alpha (TGF alpha) shedding response in HEK293 cells lacking endogenous Gq/11- and G12/13- signaling.   We defined positive coupling if any member of the subfamily scored LogRAi ≥ -1 and negative coupling if all of the members scored LogRAi < -1 (Figure 3A-B). ROC analysis gives AUC = 0.78 (Figure S4A) when considering high-confidence known coupling data and suggested a threshold of LogRAi ≥ -1.0 for defining true couplings.   The score associated to this interaction has a LogRAi ≥ -1.0.